# Angiopoietin-related protein 4 (gene ANGPTL4, UniProt Q2KJ51, BMDBP02145)

Organism: Bos taurus
Type: enzyme
General function: Involved in receptor binding
Specific function: Protein with hypoxia-induced expression in endothelial cells. May act as a regulator of angiogenesis and modulate tumorigenesis. Inhibits proliferation, migration, and tubule formation of endothelial cells and reduces vascular leakage. May exert a protective function on endothelial cells through an endocrine action. It is directly involved in regulating glucose homeostasis, lipid metabolism, and insulin sensitivity. In response to hypoxia, the unprocessed form of the protein accumulates in the subendothelial extracellular matrix (ECM). The matrix-associated and immobilized unprocessed form limits the formation of actin stress fibers and focal contacts in the adhering endothelial cells and inhibits their adhesion. It also decreases motility of endothelial cells and inhibits the sprouting and tube formation (By similarity).

## Associated metabolites
D-Glucose